Organism: Homo sapiens

Receptors in cell-cell communication lists:
TRPC6 (Short transient receptor potential channel 6): listed by NicheNet v2

Ligand: NPHS1
Protein name: Nephrin